Impact of environmental and genetic perturbation on the spectrum of short-chain CoA thioesters and free coenzyme A in different microbes
A common approach for absolute quantification of short chain CoA thioesters in prokaryotic and eukaryotic microbes. Lars Gläser, et al. Microb Cell Fact. 2020;19:160. PMC7418318, F4

Impact of environmental and genetic perturbation on the spectrum of short-chain CoA thioesters and free coenzyme A in different microbes. The data show direct correlations in absolute CoA thioester levels between different strains of Corynebacterium glutamicum (a, b), Streptomyces albus (c, d), and Pseudomonas putida (e, f), and between glucose and glycerol grown Yarrowia lipolytica (g, h). The analysis comprised C. glutamicum LYS-9 and its succinyl-CoA synthetase deletion mutant LYS-9 ∆sucCD, which achieved a higher l-lysine yield, due to flux coupling of the l-lysine pathway with the disrupted TCA cycle (a, b) []. In comparison to the wild type S. albus J1074, the recombinant producer J1074/R2 formed the polyketide pamamycin from CoA thioester building blocks malonyl-CoA, methylmalonyl-CoA, ethylmalonyl-CoA, succinyl-CoA, and acetyl-CoA (c, d) []. In addition, the data comprise Pseudomonas putida KT2440 and its glucose dehydrogenase deficient mutant KT2440 ∆gcd (e, f) [], and Yarrowia lipolytica Po1h::Af4 using glucose and glycerol as sole carbon source (g, h) []. The statistical significance for observed differences in CoA thioester levels (t-test p < 0.05) is marked by an asterisk. n = 3
